Curated chemical-gene interactions, Comparative Toxicogenomics Database
Organism: Azumapecten farreri

Effects on cell and tissue processes:
- [sodium arsenate affects amino acid metabolic process] which results in decreased abundance of the compound, in Gills (PMID 36459772)

Compound: Phenylalanine (MeSH D010649)
